Organism: Homo sapiens

Regulation collected from pathway and interaction resources:
ATM (Serine-protein kinase ATM) acts on [this gene product] [SPIKE; PMID 17525332]
Binding partners, no direction known: AQR [DIP, HINT, IntAct, Lit-BM-17; PMID 25599396, 22365833]; PPIL2 [HINT, IntAct, Lit-BM-17; PMID 33961781, 36092721, 22365833]; SNW1 [HINT, IntAct, Lit-BM-17; PMID 33961781, 22365833]

Intercellular roles and location: intracellular

Target: ZNF830
Identifier: Q96NB3
Protein name: Zinc finger protein 830